Caption: (a) Generation of d-ribulose-5-phosohate in the OPP pathway; (b) Degradation pathway of Ru5P to form 4,5-dihydroxy-2,3-dipentadione and HMF.
Paper: Small Molecule Inhibitors of AI-2 Signaling in Bacteria: State-of-the-Art and Future Perspectives for Anti-Quorum Sensing Agents. Min Guo, et al. Int J Mol Sci. 2013 Sep;14(9):17694-17728. PMC3794749, S2
Pathway figure: Generation of d-ribulose-5-phosohate in the OPP pathway; (b) Degradation pathway of Ru5P to form 4,5-dihydroxy-2,3-dipentadione and HMF
